Reaction catalysed:
- L-seryl-[tyrosine-3-monooxygenase] + ATP = O-phospho-L-seryl-[tyrosine-3-monooxygenase] + ADP + H(+)
Rhea reactions: L-seryl-[tyrosine-3-monooxygenase] + ATP = O-phospho-L-seryl-[tyrosine-3-monooxygenase] + ADP + H(+) (RHEA:17133)

This is EC 2.7.11.6, [tyrosine 3-monooxygenase] kinase.
Other names: pheochromocytoma tyrosine hydroxylase-associated kinase; tyrosine 3-monooxygenase kinase (phosphorylating)
Class: Transferases (EC 2.-.-.-) > Transferring phosphorus-containing groups (EC 2.7.-.-) > Protein-serine/threonine kinases (EC 2.7.11.-)
Comments:
- Has no activating compound but is specific for its substrate, with which it copurifies.
- Activates EC 1.14.16.2 by phosphorylation.
- Formerly EC 2.7.1.124.
